Organism: Lactobacillus acidophilus NCFM
Source: RegPrecise 3
Regulator type: RNA regulatory element
Size: 1 genes in 1 operons
Method: comparative genomics reconstruction; positions are relative to the first gene's start codon

Regulated operons:
Operon rplS
  Element: ATGGGTATTCCGCTG... at -59 (score 31.5)
  rplS (LBA1286): LSU ribosomal protein L19p

Regulon: L19_leader regulon
Biological process: Ribosome biogenesis
Regulator family: RF00556
Regulog: L19_leader - Lactobacillaceae
